pathway: Novobiocin biosynthesis

ModelSEED model template for Gram-positive bacteria, version 7. Each reaction is followed by the functional roles that bring it into a model.

DMAPP + p-hydroxyphenylpyruvate => PPi + H+ + 3-Dimethylallyl-4-hydroxyphenylpyruvate (rxn04578; conditional)
O2 + 3-Dimethylallyl-4-hydroxyphenylpyruvate => CO2 + 3-Dimethylallyl-4-hydroxymandelic acid (rxn04579; gapfilling)
O2 + 3-Dimethylallyl-4-hydroxymandelic acid => H2O + CO2 + 3-Dimethylallyl-4-hydroxybenzoate (rxn04580; gapfilling)
Novobiocic acid + dTDP-5-dimethyl-L-lyxose <=> dTDP + Desmethyldescarbamoylnovobiocin (rxn04586; conditional)
S-Adenosyl-L-methionine + Desmethyldescarbamoylnovobiocin <=> S-Adenosyl-homocysteine + H+ + Descarbamoylnovobiocin (rxn04587; conditional)
Carbamoylphosphate + Descarbamoylnovobiocin => Phosphate + Novobiocin (rxn04588; conditional)
Chlorobiocic acid + dTDP-5-dimethyl-L-lyxose <=> dTDP + Novclobiocin 105 (rxn04589; gapfilling)
S-Adenosyl-L-methionine + Novclobiocin 105 <=> S-Adenosyl-homocysteine + H+ + Novclobiocin 104 (rxn04590; gapfilling)
ATP + 3-Amino-4,7-dihydroxy-8-methylcoumarin + 3-Methylpyrrole-2,4-dicarboxylic acid => PPi + AMP + H+ + Coumeroic acid (rxn04592; gapfilling)
ATP + 3-Amino-4,7-dihydroxy-8-methylcoumarin + Coumeroic acid => PPi + AMP + H+ + Coumermic acid (rxn04593; gapfilling)
2 S-Adenosyl-L-methionine + Coumermic acid + 2 dTDP-5-dimethyl-L-lyxose <=> 2 S-Adenosyl-homocysteine + 2 H+ + 2 dTDP + Coumermycin D (rxn04584; gapfilling)